mmu-miR-7025-3p
Mus musculus, miRTarBase

Content: experimentally tested microRNA to target interactions; genes are those of the organism named

Repressed targets with strong evidence (1):
- Igf1r (insulin-like growth factor I receptor): Luciferase reporter assay, Western blotting, qRT-PCR; PMID 31755174
